CzrA regulon
Clostridium botulinum A str. ATCC 3502, RegPrecise 3

Biological process: Zinc resistance; Nickel resistance; Copper resistance; Cobalt resistance; Cadmium resistance
Effector: Zinc ion, (Zn2+); Silver ion, (Ag+); Nickel ion, (Ni2+); Copper ion, (Cu2+); Cobalt ion, (Co2+); Cadmium, ion (Cd2+)
Regulator family: ArsR
Regulator locus tag: CBO0477
Regulog: CzrA - Clostridia-1
Regulator type: Transcription factor
Regulation mode: repressor
Size: 2 genes in 1 operons
Method: comparative genomics reconstruction; positions are relative to the first gene's start codon

Regulated operons:
Operon czrA-cadA
  Site: CATATGAACAATTATTCATACG at -68 (score 6.7)
  czrA (CBO0477): Transcriptional repressor of multiple metal-sensing, ArsR family
  cadA (CBO0478): Cadmium-transporting ATPase (EC 3.6.3.3)
